Organism: Mycobacteriaceae
Source: RegPrecise 3
Regulator type: Transcription factor
Genomes: Mycobacterium tuberculosis H37Rv (2 genes); Mycobacterium sp. JLS (3 genes); Mycobacterium marinum M (2 genes); Mycobacterium avium 104 (3 genes); Mycobacterium smegmatis str. MC2 155 (3 genes); Mycobacterium leprae TN (1 genes); Mycobacterium flavescens PYR-GCK (3 genes); Mycobacterium vanbaalenii PYR-1 (3 genes); Mycobacterium abscessus ATCC 19977 (3 genes)
Most common sites: CAGGACAAGCGTACTG, CAGTACGGGCGTACTG, CAGGACAAACGTACTG, CAGTACAAGCGTCCGG, CAGTACAAGCGTACTG, CAGGACAAGCGTACCG

Regulated gene orthologs, most conserved first:
- acnA (Aconitate hydratase (EC 4.2.1.3)): 9 of 9 genomes (Rv1475c, Mjls_2486, MMAR_2282, MAV_3303, MSMEG_3143, ML1814, Mflv_3665, Mvan_2745, MAB_2730)
- acnR (Aconitase gene transcriptional regulator AcnR, TetR family): 8 of 9 genomes (Rv1474c, Mjls_2485, MMAR_2281, MAV_3305, MSMEG_3142, Mflv_3666, Mvan_2744, MAB_2731)
- aceA (Isocitrate lyase (EC 4.1.3.1)): 6 of 9 genomes (Mjls_0629, MAV_4682, MSMEG_0911, Mflv_0107, Mvan_0801, MAB_4095c)

Regulog: AcnR - Mycobacteriaceae
Biological process: Tricarboxylic acid cycle
Effector: Citrate
Regulator family: TetR
